C7orf25 (chromosome 7 open reading frame 25)
Signalling relations curated in SPIKE. Organism: Homo sapiens.

Interacts with: FZR1 (IP) [PMID 16169070]; BRD4 (IP) [PMID 16169070]; FRA10AC1 (IP) [PMID 16169070]; HEXD (Y2H) [PMID 17145710]